uridylate cyclase
Rhea reaction RHEA:69603

Enzyme classification: EC 4.6.1.26, uridylate cyclase
Equation: UTP = 3',5'-cyclic UMP + diphosphate
Left side:
- UTP [UTP(4−)]: CHEBI:46398; formula C9H11N2O15P3, charge -4; SMILES O=c1ccn([C@@H]2O[C@H](COP(=O)([O-])OP(=O)([O-])OP(=O)([O-])[O-])[C@@H](O)[C@H]2O)c(=O)[nH]1
Right side:
- 3',5'-cyclic UMP [3',5'-cyclic UMP(1−)]: CHEBI:184387; formula C9H10N2O8P, charge -1; SMILES O=c1ccn([C@@H]2O[C@@H]3COP(=O)([O-])O[C@H]3[C@H]2O)c(=O)[nH]1
- diphosphate [diphosphate(3−)]: CHEBI:33019; formula HO7P2, charge -3; SMILES O=P([O-])([O-])OP(=O)([O-])O
Reaction SMILES (left to right): O=C1C=CN([C@@H]2O[C@H](COP(=O)([O-])OP(=O)([O-])OP(=O)([O-])[O-])[C@@H](O)[C@H]2O)C(=O)N1>>O=C1C=CN([C@@H]2O[C@@H]3COP(=O)([O-])O[C@H]3[C@H]2O)C(=O)N1.O=P([O-])([O-])OP(=O)([O-])O
Status: approved, chemically balanced.
Cross-references: MetaCyc RXN-23001; KEGG R12998

Enzymes curated in Swiss-Prot (9 proteins, 9 organisms):
- Burkholderia cepacia (Pseudomonas cepacia): pycC, Uridylate cyclase (A0A0J5ZXG5; experimental; PMID:34644530)
- Gulbenkiania mobilis: pycC, Uridylate cyclase (P0DV42; experimental; PMID:34644530)
- Micromonospora echinofusca: pycC, Uridylate cyclase (A0A1C5G2V9; experimental; PMID:34644530)
- Propioniciclava tarda: pycC, Uridylate cyclase (A0A4V2JTK3; experimental; PMID:34644530)
- Pseudomonas aeruginosa: pycC, Uridylate cyclase (P0DV40; experimental; PMID:34644530)
- Rhizobium sp. (strain PP-F2F-G36): pycC, Uridylate cyclase (A0A4R2TZQ0; experimental; PMID:34644530)
- Rhodovulum sp. (strain MB263): pycC, Uridylate cyclase (A0A1V0HUX5; experimental; PMID:34644530)
- Treponema porcinum: pycC, Uridylate cyclase (A0A1T4LJ54; experimental; PMID:34644530)
- Xanthomonas perforans: pycC, Uridylate cyclase (P0DV28; experimental; PMID:34644530)

Literature: PMID:34644530, PMID:20521845
